Curated chemical-gene interactions, Comparative Toxicogenomics Database
Organism: Homo sapiens

The compound results in increased expression of mRNA:
- CYP1A1, CYP1A2 (PMID 21784029)
- PDCD4, TNFAIP3 (PMID 21873647)

The compound results in increased expression of protein:
- CYP1A1, CYP1A2 (PMID 21784029)
- IL1B (PMID 36941454)

The compound results in decreased expression of mRNA:
- PDCD4, TPD52 (PMID 21873647)

The compound results in increased mutagenesis of gene:
- KRAS (PMID 7565889)

Interactions in context:
- the compound inhibits the reaction [SHH protein results in increased expression of GLI1 mRNA] (PMID 31642701)
- [bioallethrin co-treated with the compound] results in increased expression of IFNG protein (PMID 10414782)
- [bioallethrin co-treated with the compound] results in increased expression of IL4 protein (PMID 10414782)
- the compound inhibits the reaction [LTA4H protein results in increased chemical synthesis of Leukotriene B4] (PMID 2827578)
- the compound inhibits the reaction [LTA4H protein results in increased hydrolysis of Leukotriene A4] (PMID 2827578)

Effects on cell and tissue processes:
- the compound results in increased ATP metabolic process, in Liver, Hepatocytes, Cells, Cultured (PMID 32320717)
- [the compound results in increased ATP metabolic process] which results in decreased abundance of Adenosine Triphosphate, in Liver, Hepatocytes, Cells, Cultured (PMID 32320717)
- the compound inhibits the reaction [NADP results in increased oxidative demethylation], in Liver, Microsomes (PMID 8498088)
- the compound inhibits the reaction [[NADP results in increased oxidative demethylation] which results in decreased methylation of tangeretin], in Liver, Microsomes (PMID 8498088)
- the compound inhibits the reaction [[NADP results in increased oxidative demethylation] which results in increased chemical synthesis of Formaldehyde], in Liver, Microsomes (PMID 8498088)
- the compound inhibits the reaction [Ouabain results in increased positive regulation of cell death], in Stem Cells, Cells, Cultured (PMID 7565889)
- the compound inhibits the reaction [tianeptine results in increased protein modification process], in Liver, Microsomes (PMID 2383287)
- the compound results in decreased xenobiotic catabolic process, in Liver, Microsomes (PMID 7908050)
- the compound results in decreased xenobiotic catabolic process, in Bone Marrow, Cells, Cultured (PMID 8620577)
- [the compound results in decreased xenobiotic catabolic process] which results in decreased hydroxylation of Paclitaxel, in Liver, Microsomes (PMID 7908050)
- [[the compound results in decreased xenobiotic catabolic process] which results in decreased hydroxylation of Paclitaxel] which results in decreased chemical synthesis of 6-hydroxytaxol, in Liver, Microsomes (PMID 7908050)
- [the compound results in decreased xenobiotic catabolic process] which results in decreased metabolism of benz(a)anthracene, in Bone Marrow, Cells, Cultured (PMID 8620577)
- [[the compound results in decreased xenobiotic catabolic process] which results in decreased metabolism of benz(a)anthracene] which results in decreased chemical synthesis of benzanthracene-10,11-dihydrodiol, in Bone Marrow, Cells, Cultured (PMID 8620577)
- [[the compound results in decreased xenobiotic catabolic process] which results in decreased metabolism of benz(a)anthracene] which results in decreased chemical synthesis of benzanthracene-5,6-dihydrodiol, in Bone Marrow, Cells, Cultured (PMID 8620577)
- [[the compound results in decreased xenobiotic catabolic process] which results in decreased metabolism of benz(a)anthracene] which results in decreased chemical synthesis of benzanthracene-8,9-dihydrodiol, in Bone Marrow, Cells, Cultured (PMID 8620577)

Compound: Piperonyl Butoxide (MeSH D010882)
